Caption: Mammalian target of rapamycin (mTOR) signaling pathway. mTOR is a subunit of two distinct multi-protein complexes, mTORC1 and mTORC2. Both mTORC1 and mTORC2 can be activated in response to growth-factors stimulation, whereas mTORC2 is a major kinase that phosphorylates and activates Akt. The importance of mTORC1 and mTORC2 in regulation of multiple cell functions vital for development of cancer and their strong interaction with oncogenic pathways make mTOR an attractive target for therapeutic intervention. The mechanisms of action of currently available mTOR inhibitors are shown. Reproduced with permission from Zaytseva YY, Valentino JD, Gulhati P, Evers BM. mTOR inhibitors in cancer therapy. Cancer Letters. 2012, 319, 1–7 [].
Paper: Triple-Negative Breast Cancer: A Review of Conventional and Advanced Therapeutic Strategies. Mauricio A. Medina, et al. Int J Environ Res Public Health. 2020 Mar;17(6):2078. PMC7143295, F4
Pathway figure: Mammalian target of rapamycin (mTOR) signaling pathway
